Pathway figure: Excerpt from a UM-BBD generated  metabolic pathway
Paper: The University of Minnesota  Biocatalysis/Biodegradation Database: emphasizing enzymes. Lynda B. M. Ellis, et al. Nucleic Acids Res. 2001 Jan 1;29(1):340-343. PMC29774, F3

Caption: Excerpt from a UM-BBD generated metabolic pathway. This pathway was generated starting from the reaction from dimethyl sulfoxide to dimethyl sulfide. In the original all enzyme and compound names are hyperlinked to UM-BBD reaction and compound pages, respectively. The complete generated pathway page is available at http://umbbd.ahc.umn.edu/cgi-bin/page.cgi?ptype=p&reacID=r0207.
